MNXR166604: reaction in the MetaNetX namespace

Reaction: (2E)-tetradecenoyl-CoA (MNXM1104173) = (3Z)-tetradecenoyl-CoA (MNXM1107923)
Mass and charge balanced.
Compounds:
- (2E)-tetradecenoyl-CoA (MNXM1104173; chebi:61405), C35H56N7O17P3S, charge -4, SMILES CCCCCCCCCCC/C=C/C(=O)SCCNC(=O)CCNC(=O)[C@H](O)C(C)(C)COP(=O)([O-])OP(=O)([O-])OC[C@H]1O[C@@H](N2C=NC3=C2N=CN=C3N)[C@H](O)[C@@H]1OP(=O)([O-])[O-]
- (3Z)-tetradecenoyl-CoA (MNXM1107923; chebi:61968), C35H56N7O17P3S, charge -4, SMILES CCCCCCCCCC/C=C\CC(=O)SCCNC(=O)CCNC(=O)[C@H](O)C(C)(C)COP(=O)([O-])OP(=O)([O-])OC[C@H]1O[C@@H](N2C=NC3=C2N=CN=C3N)[C@H](O)[C@@H]1OP(=O)([O-])[O-]

The same reaction in each source database:
- Rhea 29847: (2E)-tetradecenoyl-CoA = (3Z)-tetradecenoyl-CoA
